CLIC1 in focal adhesion signaling pathways
Implication of intracellular chloride channel in extracellular matrix remodeling in pressure‐overloaded mice and patients with dilated cardiomyopathy. Gaku Oguri, et al. Physiol Rep. 2026 Jan;14(1). PMC12791033, F6

Role of CLIC1 in focal adhesion signaling pathways. The red asterisks (*) mark specific components that show a significant correlation with CLIC1 expression, emphasizing its potential role in modulating these pathways. CLIC, chloride intracellular channel

Automatic matches of the figure's words to Homo sapiens gene names (unchecked): RHOA, VASP, ILK, EMP2, PTEN, JUN, SHE, BAD
Automatic matches of the figure's words to Mus musculus gene names (unchecked): Rhoa, Vasp, Ilk, Emp2, Pten, fa, Jun, She, elap, Bad
